NAE1: pathway-derived functional interactions
Reactome functional interaction network. Organism: Homo sapiens.

- NAE1 acts on [catalysis, same complex, shared input] NEDD8.
- NAE1 is acted on by [expression control] CTCF, ETS2.
- NAE1 is functionally linked, without direction, to [same complex, shared input] UBE2F, UBE2M.
- NAE1 is functionally linked, without direction, to [same complex] UBA3.